A human gene variant entry

Variations:
- mutations; OmimVar: 107470

Networks:
- JAK-STAT signaling (nt06518)

Diseases:
- IFN-gamma/IL-12 axis (H00089)

This variant is IFNGR1 mutation.
KEGG variant 3459v1, Homo sapiens
Type: Loss of function
Gene: IFNGR1  interferon gamma receptor 1 isoform 1 precursor

References:
- Jouanguy E et al. Interferon-gamma-receptor deficiency in an infant with fatal bacille Calmette-Guerin infection. N Engl J Med 335:1956-61 (1996) PMID:8960475
